Automatic matches of the figure's words to Drosophila melanogaster gene names (unchecked): hid, grim, Dronc, Drice, dep, p53, wg, hh, dpp

Caption: Models of apoptosis-induced compensatory proliferation in Drosophila. (A) Normal developmental apoptosis results in removal of dead cells by phagocytosis. An example of a situation in which compensatory proliferation occurs after normal developmental apoptosis is when dying enterocytes in the Drosophila midgut stimulate intestinal stem cell proliferation. (B) P35 expression renders apoptotic cells unable to complete apoptosis. Dronc-dependent p53 and JNK signaling triggers the release of signaling cytokines such as Wg and Dpp, which promote hyperplastic overgrowth of the affected tissue. (C) Induction of apoptosis in a temporally and spatially restricted manner without P35 expression results in tissue regeneration through compensatory proliferation. The question marks indicate that it is unclear whether JNK signaling operates either in dying cells or regenerating cells. (D) Apoptosis induction in differentiating photoreceptor neurons in the Drosophila retina engages a different pathway of compensatory proliferation. Dying photoreceptor neurons release Hedgehog (Hh) in a manner that requires DrICE and Dcp-1. Hh stimulates cell cycle reentry of postmitotic non-neuronal cells.
Paper: Apoptosis, Stem Cells, and Tissue Regeneration. Andreas Bergmann, et al. Sci Signal. ;3(145):re8. PMC2991142, F2
Pathway figure: Models of apoptosis-induced compensatory proliferation in Drosophila
